Compound: 6-Deoxy-D-gulose
KEGG compound C22093
Also called: 6-Deoxy-D-gulopyranose

[Properties]
  Formula: C6H12O5
  Exact mass: 164.0685
  Mol weight: 164.16

[Cross-references]
  PubChem: 384585151
